Caption: In the neuron, shown in a dotted square, BDNF induces three TrkB dimers: TK+ homodimer, TK+-T1 heterodimer, and T1 homodimer. The signaling cascade of TK+ homodimer has been well studied. Activation of PLCγ results in the activation of PKC, which promotes synaptic plasticity. Activation of Shc protein induces activation of the PI3K-Akt and Ras-MAP kinase signaling cascades, which regulate cell survival and differentiation, respectively. It is unclear whether TK+-T1 heterodimer can transduce the signals. Furthermore, T1 plays an important role in synaptic transmission, although the mechanism is not understood. Since T1 homodimer has not yet been observed in neurons, further investigation is needed. In the astrocyte, which is shown in a gray square, T1 is a major isoform of TrkB receptors. The binding of BDNF to T1 induces T1 homodimer, which results in the release of Rho GDI1 and the morphological changes of astrocytes. Moreover, T1 is involved in a Ca2+ influx in astrocytes. On the other hand, TTIP (truncated TrkB-interacting protein) is a binding protein of T1, but it is not clear whether it transduces the signals.
Paper: A New Aspect of the TrkB Signaling Pathway in Neural Plasticity. K Ohira, et al. Curr Neuropharmacol. 2009 Dec;7(4):276-285. PMC2811861, Fig. (2). TrkB signaling pathways
Pathway figure: In the neuron, shown in a dotted square, BDNF induces three TrkB dimers: TK+ homodimer, TK+-T1 heterodimer, and T1 homodimer
